# Chemotaxis protein CheW (cheW, b1887, UniProt P0A964)

Organism: Escherichia coli K-12 MG1655
General function: signal transduction
Specific function: Involved in the transmission of sensory signals from the chemoreceptors to the flagellar motors. It physically bridges CheA to the MCPs (methyl-accepting chemotaxis proteins) to allow regulated phosphotransfer to CheY and CheB.

## Gene Ontology
Function: chemotaxis; cytosol; establishment of localization in cell; signal transducer activity; signal transduction